MNXR189987: reaction in the MetaNetX namespace

Reaction: CMP + a ganglioside GM1 (d18:1(4E)) = CMP-N-acetyl-beta-neuraminate + a ganglioside GA1 (d18:1(4E))
Not balanced or not checked.
Compounds:
- CMP (MNXM1103302; chebi:60377), C9H12N3O8P, charge -2, SMILES NC1=NC(=O)N([C@@H]2O[C@H](COP(=O)([O-])[O-])[C@@H](O)[C@H]2O)C=C1
- a ganglioside GM1 (d18:1(4E)) (MNXM1105922; chebi:77709), C56H95N3O31*, charge -1, SMILES [*]C(=O)N[C@@H](CO[C@@H]1O[C@H](CO)[C@@H](O[C@@H]2O[C@H](CO)[C@H](O[C@@H]3O[C@H](CO)[C@H](O)[C@H](O[C@@H]4O[C@H](CO)[C@H](O)[C@H](O)[C@H]4O)[C@H]3NC(C)=O)[C@H](O[C@]3(C(=O)[O-])C[C@H](O)[C@@H](NC(C)=O)[C@H]([C@H](O)[C@H](O)CO)O3)[C@H]2O)[C@H](O)[C@H]1O)[C@H](O)/C=C/CCCCCCCCCCCCC
- CMP-N-acetyl-beta-neuraminate (MNXM1103953; chebi:57812), C20H29N4O16P, charge -2, SMILES CC(=O)N[C@H]1[C@H]([C@H](O)[C@H](O)CO)O[C@](OP(=O)([O-])OC[C@H]2O[C@@H](N3C=CC(N)=NC3=O)[C@H](O)[C@@H]2O)(C(=O)[O-])C[C@@H]1O
- a ganglioside GA1 (d18:1(4E)) (MNXM1104127; chebi:27938), C45H79N2O23*, charge 0, SMILES [*]C(=O)N[C@@H](CO[C@@H]1O[C@H](CO)[C@@H](O[C@@H]2O[C@H](CO)[C@H](O[C@@H]3O[C@H](CO)[C@H](O)[C@H](O[C@@H]4O[C@H](CO)[C@H](O)[C@H](O)[C@H]4O)[C@H]3NC(C)=O)[C@H](O)[C@H]2O)[C@H](O)[C@H]1O)[C@H](O)/C=C/CCCCCCCCCCCCC

The same reaction in each source database:
- Rhea 48420: a ganglioside GA1 (d18:1(4E)) + CMP-N-acetyl-beta-neuraminate = a ganglioside GM1 (d18:1(4E)) + CMP + H(+)
